MNXR119741: reaction in the MetaNetX namespace

Reaction: Terpendole I + 2 an oxidized flavin + 2 H2O = terpendole B + 2 a reduced flavin + 2 O2
Not balanced or not checked.
Compounds:
- Terpendole I (MNXM1100326; chebi:144412), C27H35NO5, charge 0, SMILES CC(C)(O)[C@H]1O[C@H]2CC[C@@]3(C)[C@@](O)(CC[C@H]4CC5=C(NC6=CC=CC=C65)[C@@]43C)[C@]23O[C@@H]3[C@@H]1O
- an oxidized flavin (MNXM729100; chebi:60531), C12H8N4O2*, charge -1, SMILES [*]N1C2=CC(C)=C(C)C=C2N=C2C(=O)[N-]C(=O)N=C21
- H2O (WATER; mnx:WATER), H2O, charge 0, SMILES [H]O[H]
- terpendole B (MNXM1100801; metacycM:CPD-17195), C27H35NO3, charge 0, SMILES CC(C)(O)[C@@H]1CC2OC23C2CC[C@H]4CC5=C(NC6=C5C=CC=C6)[C@]4(C)[C@@]2(C)CC[C@@H]3O1
- a reduced flavin (MNXM728238; chebi:62787), C12H11N4O2*, charge 0, SMILES [*]N1C2=CC(C)=C(C)C=C2NC2=C1NC(=O)NC2=O
- O2 (MNXM735438; chebi:15379), O2, charge 0, SMILES O=O
EC numbers: 1.14.14

The same reaction in each source database:
- MetaCyc RXN-15958: terpendole B + 2 a reduced [NADPH-hemoprotein reductase] + 2 dioxygen => terpendole I + 2 an oxidized [NADPH-hemoprotein reductase] + 2 H2O
